Probenecid
Rattus norvegicus, Comparative Toxicogenomics Database, MeSH D011339

Probenecid results in decreased activity of protein:
- Abcc1 (PMID 12893836)

Probenecid results in increased activity of protein:
- Abcc2 (PMID 15904671)

Interactions in context:
- [Probenecid results in decreased activity of ABCC1 protein] which results in increased uptake of Vincristine (PMID 12893836)
- ABCC2 protein results in increased export of Probenecid (PMID 12608533)
- [Probenecid results in decreased activity of ABCC2 protein] which results in decreased secretion of Resveratrol metabolite (PMID 20089784)
- [Probenecid results in decreased activity of ABCC2 protein] which results in decreased secretion of Rosuvastatin Calcium (PMID 19853032)
- [adefovir co-treated with Probenecid co-treated with Cromolyn Sodium] affects the expression of ABCC4 protein (PMID 35114312)
- [adefovir co-treated with Probenecid co-treated with Valsartan] affects the expression of ABCC4 protein (PMID 35114312)
- [adefovir co-treated with Probenecid] results in decreased expression of ABCC4 protein (PMID 35114312)
- [adefovir co-treated with Probenecid] results in increased expression of ACTA2 protein (PMID 35114312)
- Cromolyn Sodium inhibits the reaction [[adefovir co-treated with Probenecid] results in increased expression of ACTA2 protein] (PMID 35114312)
- Valsartan inhibits the reaction [[adefovir co-treated with Probenecid] results in increased expression of ACTA2 protein] (PMID 35114312)
- Probenecid inhibits the reaction [Testosterone results in increased activity of ADAM17 protein] (PMID 37352135)
- Cromolyn Sodium inhibits the reaction [[Probenecid co-treated with adefovir] results in increased expression of AGT protein] (PMID 35114312)
- [Probenecid co-treated with adefovir] results in increased expression of AGT protein (PMID 35114312)
- [Probenecid co-treated with Valsartan co-treated with adefovir] results in increased expression of AGT protein (PMID 35114312)
- [aristolochic acid I co-treated with Probenecid] results in decreased expression of AHCTF1 protein (PMID 38428544)
- [aristolochic acid I co-treated with Probenecid] results in decreased expression of ATG2B protein (PMID 38428544)
- Probenecid inhibits the reaction [Uric Acid results in increased expression of CCL2 protein] (PMID 16113518)
- Probenecid inhibits the reaction [Testosterone results in increased expression of CCND1 protein] (PMID 37352135)
- [adefovir co-treated with Probenecid] results in increased expression of CST3 protein (PMID 35114312)
- Cromolyn Sodium inhibits the reaction [[adefovir co-treated with Probenecid] results in increased expression of CST3 protein] (PMID 35114312)
- [Probenecid co-treated with Valsartan co-treated with adefovir] results in increased expression of CST3 protein (PMID 35114312)
- [Probenecid co-treated with Valsartan] inhibits the reaction [adefovir results in increased expression of CST3 protein] (PMID 35114312)
- [aristolochic acid I co-treated with Probenecid] results in increased expression of DOCK6 protein (PMID 38428544)
- Probenecid inhibits the reaction [Testosterone results in increased phosphorylation of EGFR protein] (PMID 37352135)
- [aristolochic acid I co-treated with Probenecid] results in increased expression of FADS1 protein (PMID 38428544)
- [Probenecid co-treated with aristolochic acid I] results in decreased secretion of GOT1 protein (PMID 38428544)
- [Probenecid co-treated with aristolochic acid I] results in increased secretion of GPT protein (PMID 38428544)
- Probenecid inhibits the reaction [Testosterone results in increased expression of IL6 protein] (PMID 37352135)
- Probenecid promotes the reaction [Colforsin results in increased secretion of INS1 protein] (PMID 12153439)
- Probenecid inhibits the reaction [Testosterone results in increased phosphorylation of MAPK1 protein] (PMID 37352135)
- Probenecid inhibits the reaction [Testosterone results in increased phosphorylation of MAPK3 protein] (PMID 37352135)
- [aristolochic acid I co-treated with Probenecid] results in decreased expression of PDK4 protein (PMID 38428544)
- [aristolochic acid I co-treated with Probenecid] results in decreased expression of PLIN2 protein (PMID 38428544)
- Probenecid inhibits the reaction [Testosterone results in increased expression of PTGS2 protein] (PMID 37352135)
- Probenecid inhibits the reaction [Testosterone results in increased expression of RELA protein] (PMID 37352135)
- Probenecid inhibits the reaction [SLC22A19 protein affects the transport of estrone sulfate] (PMID 16079298)
- [adefovir co-treated with Probenecid co-treated with Cromolyn Sodium] affects the expression of SLC22A6 protein (PMID 35114312)
- [adefovir co-treated with Probenecid co-treated with Valsartan] affects the expression of SLC22A6 protein (PMID 35114312)
- [adefovir co-treated with Probenecid] results in decreased expression of SLC22A6 protein (PMID 35114312)
- Probenecid inhibits the reaction [SLC22A6 protein results in increased uptake of ochratoxin A] (PMID 10336520)
- Valsartan inhibits the reaction [[adefovir co-treated with Probenecid] results in decreased expression of SLC22A6 protein] (PMID 35114312)
- [adefovir co-treated with Probenecid co-treated with Cromolyn Sodium] results in increased expression of SLC22A8 protein (PMID 35114312)
- [adefovir co-treated with Probenecid co-treated with Valsartan] results in increased expression of SLC22A8 protein (PMID 35114312)
- [adefovir co-treated with Probenecid] results in decreased expression of SLC22A8 protein (PMID 35114312)
- Cromolyn Sodium inhibits the reaction [[adefovir co-treated with Probenecid] results in decreased expression of SLC22A8 protein] (PMID 35114312)
- Probenecid inhibits the reaction [SLC22A8 protein affects the transport of Cimetidine] (PMID 16006492)
- Probenecid inhibits the reaction [SLC22A8 protein affects the transport of Famotidine] (PMID 16006492)
- Probenecid inhibits the reaction [SLC22A8 protein results in increased uptake of estrone sulfate] (PMID 10224140)
- Probenecid inhibits the reaction [SLC22A8 protein results in increased uptake of Methotrexate] (PMID 35019195)
- Probenecid inhibits the reaction [SLC22A8 protein results in increased uptake of Penicillin G] (PMID 35019195)
- Probenecid promotes the reaction [SLC22A8 protein results in increased uptake of Cimetidine] (PMID 15319347)
- Probenecid promotes the reaction [SLC22A8 protein results in increased uptake of Famotidine] (PMID 15319347)
- Probenecid promotes the reaction [SLC22A8 protein results in increased uptake of Ranitidine] (PMID 15319347)
- [aristolochic acid I co-treated with Probenecid] results in increased expression of SLC26A4 protein (PMID 38428544)
- Probenecid inhibits the reaction [Testosterone results in increased expression of TGFA protein] (PMID 37352135)
- [adefovir co-treated with Probenecid] results in increased expression of TGFB1 protein (PMID 35114312)
- Cromolyn Sodium inhibits the reaction [[adefovir co-treated with Probenecid] results in increased expression of TGFB1 protein] (PMID 35114312)
- Valsartan inhibits the reaction [[adefovir co-treated with Probenecid] results in increased expression of TGFB1 protein] (PMID 35114312)
- Probenecid inhibits the reaction [Testosterone results in increased expression of TNF protein] (PMID 37352135)

Effects on cell and tissue processes:
- Probenecid results in decreased bile acid and bile salt transport, in Hepatocytes, Cells, Cultured (PMID 17174077)
- [Probenecid results in decreased bile acid and bile salt transport] which results in decreased uptake of Taurocholic Acid, in Hepatocytes, Cells, Cultured (PMID 17174077)
- Probenecid inhibits the reaction [Colforsin results in increased cAMP transport], in Insulin-Secreting Cells, Cell Line, Tumor (PMID 12153439)
- Probenecid inhibits the reaction [[Colforsin results in increased cAMP transport] which results in increased secretion of Cyclic AMP], in Insulin-Secreting Cells, Cell Line, Tumor (PMID 12153439)
- Probenecid inhibits the reaction [Testosterone results in increased cell population proliferation], in Prostate (PMID 37352135)
- [adefovir co-treated with Probenecid] affects creatinine metabolic process, in Serum (PMID 35114312)
- [[adefovir co-treated with Probenecid] affects creatinine metabolic process] which results in increased abundance of Creatinine, in Serum (PMID 35114312)
- [Cromolyn Sodium co-treated with adefovir co-treated with Probenecid] affects creatinine metabolic process, in Serum (PMID 35114312)
- [[Cromolyn Sodium co-treated with adefovir co-treated with Probenecid] affects creatinine metabolic process] which results in decreased abundance of Creatinine, in Serum (PMID 35114312)
- Cromolyn Sodium inhibits the reaction [[[adefovir co-treated with Probenecid] affects creatinine metabolic process] which results in increased abundance of Creatinine], in Serum (PMID 35114312)
- Probenecid results in decreased excretion, in Urine (PMID 22161506)
- Probenecid results in decreased excretion, in Bile (PMID 22161506)
- [Probenecid results in decreased excretion] which results in decreased transport of Phenolsulfonphthalein, in Urine (PMID 22161506)
- [Probenecid results in decreased excretion] which results in decreased transport of Phenolsulfonphthalein, in Bile (PMID 22161506)
- Cromolyn Sodium inhibits the reaction [[Probenecid co-treated with adefovir] affects mast cell homeostasis], in Kidney (PMID 35114312)
- [Probenecid co-treated with adefovir] affects mast cell homeostasis, in Kidney (PMID 35114312)
- Valsartan inhibits the reaction [[Probenecid co-treated with adefovir] affects mast cell homeostasis], in Kidney (PMID 35114312)
- Probenecid inhibits the reaction [Cephaloridine results in increased membrane lipid catabolic process], in Kidney Cortex (PMID 4012797)
- Probenecid results in decreased methotrexate transport, in Kidney (PMID 27377006)
- Probenecid inhibits the reaction [[Testosterone affects prostaglandin metabolic process] which results in increased abundance of Dinoprostone], in Prostate (PMID 37352135)
- Probenecid inhibits the reaction [aristolochic acid I results in decreased urate biosynthetic process], in Blood, Serum (PMID 38428544)
- Probenecid affects xenobiotic transmembrane transport, in Kidney (PMID 35019195)
- [Probenecid affects xenobiotic transmembrane transport] which results in decreased uptake of Methotrexate, in Kidney (PMID 35019195)
- [Probenecid affects xenobiotic transmembrane transport] which results in decreased uptake of Penicillin G, in Kidney (PMID 35019195)
